Organism: Plasmodium falciparum 3D7
Source: Malaria Parasite Metabolic Pathways (MPMP)

Proteins in the map:
- 14-3-3: PF3D7_0818200 (14-3-3 protein); PF3D7_1362100 (14-3-3 protein); PF3D7_1422900 (14-3-3 protein, putative)
- CDPK1: PF3D7_0217500 (Calcium-dependent protein kinases; CDPK1)
- PKAc: PF3D7_0934800 (cAMP-dependent protein kinase catalytic subunit)
- PKAr: PF3D7_1223100 (cAMP-dependent protein kinase regulatory subunit)

This is the pathway Model for assembly of a signaling complex during RBC invasion

Category: Cell-Cell Interactions > Invasion
